Plppr4 (MGI:MGI:106530)
Organism: Mus musculus
Type: Gene Ontology causal activity model

Annotated activities:
- Plppr4 acts causally upstream of or within inner ear development [direct assay: PMID 21795542]
- Plppr4 has protein binding; input Plppr4 [physical interaction: PMID 22337885]
- Plppr4 has protein binding; input Prkcsh [physical interaction: PMID 22337885]